Methadone Action Pathway
Source: PathBank, through Pathway Commons. Organism: Homo sapiens.
Genes (42): ABCC8, ALG10B, ATP1A1, ATP1A2, ATP1A3, ATP1A4, ATP1B1, ATP1B2, ATP1B3, CACNA1A, CACNA1C, CACNA1G, CACNA1H, CACNA2D2, CACNB1, CHRNA4, CHRNB2, CYP2B6, CYP2C19, CYP2C8, CYP2D6, CYP3A4, CYP3A7, FXYD2, GRIN1, GRIN2A, GRIN3A, KCND2, KCNE2, KCNH2, KCNIP2, KCNQ2, KCNQ3, KCNQ4, KCNQ5, ORAI1, SCN10A, SCN1B, SCN5A, SNTA1, SNTB1, SNTB2
Small molecules (7): 2-Ethyl-5-methyl-3,3-diphenyl-1-pyrroline; 2-ethyl-1,5-dimethyl-3,3-diphenylpyrrolinium (EDDP); calcium(2+); formaldehyde; methadone; potassium(1+); sodium(1+)
The pairs below are inferred automatically from reactions and complexes. Any citations are for those, not for the pair itself.

Network:
- Each of ABCC8, KCND2, KCNE2, KCNH2, KCNIP2 catalyses a step that precedes the step catalysed by ATP1A1, ATP1A2, ATP1A3, ATP1A4, ATP1B1, ATP1B2, ATP1B3, FXYD2 [PMID 2430951, 2477373, 2559024, 2838329, 8798450, 8918259 and 64 more].
- ALG10B catalyses a step that precedes the step catalysed by ATP1A1, ATP1A2, ATP1A3, ATP1A4, ATP1B1, ATP1B2, ATP1B3, FXYD2.
- Each of ATP1A1, ATP1A2, ATP1A3, ATP1A4, ATP1B1, ATP1B2, ATP1B3, FXYD2 catalyses a step that precedes the step catalysed by CHRNA4, CHRNB2, SCN10A, SCN1B, SCN5A [PMID 1309946, 1325650, 2430951, 2477373, 2559024, 2838329 and 51 more]; SNTA1, SNTB1, SNTB2.
- Each of CHRNA4, CHRNB2 catalyses a step that precedes the step catalysed by ATP1A1, ATP1A2, ATP1A3, ATP1A4, ATP1B1, ATP1B2, ATP1B3, FXYD2 [PMID 1309946, 1325650, 2430951, 2477373, 2559024, 2838329 and 51 more].
- 2-ethyl-1,5-dimethyl-3,3-diphenylpyrrolinium (EDDP) is consumed under control of CYP3A7.
- methadone is consumed under control of CYP2B6, CYP2C19, CYP2C8, CYP2D6, CYP3A7; CYP3A4 [PMID 11145498, 15986265, 16595712].
- 2-ethyl-1,5-dimethyl-3,3-diphenylpyrrolinium (EDDP) is used to produce 2-Ethyl-5-methyl-3,3-diphenyl-1-pyrroline, formaldehyde.
- methadone is used to produce 2-ethyl-1,5-dimethyl-3,3-diphenylpyrrolinium (EDDP).
- Each of CYP2B6, CYP2C19, CYP2C8, CYP2D6, CYP3A4 controls production of 2-ethyl-1,5-dimethyl-3,3-diphenylpyrrolinium (EDDP).
- CYP3A7 controls production of 2-Ethyl-5-methyl-3,3-diphenyl-1-pyrroline, 2-ethyl-1,5-dimethyl-3,3-diphenylpyrrolinium (EDDP), formaldehyde.
- Each of ABCC8, KCND2, KCNE2, KCNH2, KCNIP2 controls transport of the chemical potassium(1+) [PMID 9023774, 9230439, 9452476, 9831708, 10025409, 10219239 and 51 more].
- ALG10B controls transport of the chemical potassium(1+).
- Each of CACNA1A, CACNB1, GRIN1, GRIN2A, ORAI1 controls transport of the chemical calcium(2+) [PMID 1309948, 2457808, 2844759, 5961668, 6218823, 8107964 and 49 more].
- Each of CACNA1C, CACNA2D2 controls transport of the chemical calcium(2+) [PMID 1309948, 2457808, 2844759, 5961668, 6218823, 7641683 and 63 more].
- Each of CACNA1G, CACNA1H, GRIN3A, KCNQ2, KCNQ3, KCNQ4, KCNQ5 controls transport of the chemical calcium(2+).
- Each of CHRNA4, CHRNB2 controls transport of the chemical sodium(1+) [PMID 1309946, 1325650, 7720699, 8626462, 8987816, 9037075 and 38 more]; potassium(1+); calcium(2+) [PMID 1309948, 2457808, 2844759, 5961668, 6218823, 8107964 and 49 more].
- Each of SCN10A, SCN1B, SCN5A controls transport of the chemical sodium(1+) [PMID 1309946, 1325650, 7720699, 8626462, 8987816, 9037075 and 38 more].
- Each of SNTA1, SNTB1, SNTB2 controls transport of the chemical sodium(1+).
- Found in complexes with one another: ATP1A1, ATP1A2, ATP1A3, ATP1A4, ATP1B1, ATP1B2, ATP1B3, FXYD2 [PMID 14681455, 18075585, 19542013, 21228272, 25772291, 35803952 and 1 more].
- Found in complexes with one another: CACNA1A, CACNA2D2, CACNB1.
- Found in complexes with one another: GRIN1, GRIN2A, GRIN3A [PMID 14681455, 18184566, 19793963, 22246434, 24386575, 25556790 and 1 more].
- Found in complexes with one another: CHRNA4, CHRNB2 [PMID 12202488].
- Found in complexes with one another: KCND2, KCNIP2 [PMID 11747815, 14681455].
- Found in complexes with one another: SCN10A, SCN1B.